Gene cluster studied by experiment.
Organism: Stenotrophomonas maltophilia
Genome: AM743169.1, 2619918-2632750
Loci: Smlt2598-Smlt2605
Evidence: sequence homology analysis, NMR, size-exclusion chromatography, clone and expression, recombinant protein expression, enzyme kinetic analysis
PMID: 29795267

Genes in order:

Smlt2598, 1-1767 (-): conserved hypothetical protein
Smlt2599, 1885-2628 (-): transcription factor, GntR,DBD-SUPERFAMILY + 0037767
Smlt2600, 2731-5550 (-): putative TonB dependent receptor protein
Smlt2601, 5936-7303 (+): CAZyme, PL6
Smlt2602, 7300-9528 (+): CAZyme, PL17_2 + PL17
Smlt2603, 9525-10829 (+): transporter, TC 2.A.1.14.25
Smlt2604, 10872-11624 (+): putative 3-oxoacyl-[acyl carrier protein] reductase
Smlt2605, 11646-12833 (+): putative GDSL-like lipase/acylhydrolase exported protein

Together, these records describe alginate degradation locus of Stenotrophomonas maltophilia (PUL0053).